Automatic matches of the figure's words to Homo sapiens gene names (unchecked): IHH, DHH, SHH, SMO, PTH, GLI1, SUFU

Caption: Core Hedgehog pathway and its cross talks. Schematic shows the cross connection of the core Hedgehog pathway (taken from KEGG) with the other pathways and molecules [e.g. Parathyroid hormone (PTH) signaling pathway, proteasome pathway, Vitamin D3, Megalin and TGFβ2 molecules], which are considered in different databases, such as NCI-PID, CPDB, GENE GO and MILLIPORE. Hence, the number of pathway components of this pathway varies significantly within these databases.
Paper: Comparison of human cell signaling pathway databases—evolution, drawbacks and challenges. Saikat Chowdhury, et al. Database (Oxford). 2015;2015:bau126. PMC4309023, F6
Pathway figure: Core Hedgehog pathway and its cross talks
